# Cg2314 regulon

Organism: Corynebacterium glutamicum ATCC 13032
Source: RegPrecise 3
Regulator type: Transcription factor
Regulation mode: repressor
Size: 3 genes in 2 operons
Method: comparative genomics reconstruction; positions are relative to the first gene's start codon

Regulated operons:
- cg2313-cg2312. Site: CTACTAGAACGTTATAGTAG at -51 (score 6.4). Genes: cg2313: Predicted sugar dehydrogenase; cg2312: Predicted sugar isomerase.
- cg2314. Site: CTACTATAACGTTCTAGTAG at -95 (score 6.4). Genes: cg2314: Predicted transcription regulator, LacI family.

Biological process: Sugar utilization
Regulator family: LacI
Regulator locus tag: cg2314
Regulog: Cg2314 - Corynebacteriaceae
